CVT 313
Homo sapiens, Comparative Toxicogenomics Database, MeSH C109140

CVT 313 results in decreased expression of protein:
- ELN (PMID 21880723)

CVT 313 results in decreased phosphorylation of protein:
- RB1 (PMID 21880723)

Interactions in context:
- CVT 313 inhibits the reaction [IGF1 protein results in increased phosphorylation of CDK2 protein] (PMID 21880723)
- CVT 313 inhibits the reaction [IGF1 protein results in increased phosphorylation of RB1 protein] (PMID 21880723)

Effects on cell and tissue processes:
- CVT 313 inhibits the reaction [[PDGFB protein binds to PDGFB protein] which results in increased cell population proliferation], in Fibroblasts, Cells, Cultured (PMID 21880723)
- CVT 313 results in decreased cell population proliferation, in Fibroblasts, Tumor Cells, Cultured (PMID 21880723)
- CVT 313 results in decreased cell population proliferation, in Fibroblasts, Cells, Cultured (PMID 21880723)
- CVT 313 promotes the reaction [cinobufagin results in decreased cellular metabolic process], in Hep G2 Cells (PMID 34619160)
- CVT 313 promotes the reaction [cinobufagin results in decreased cellular metabolic process], in Hepatocytes, Cell Line, Tumor (PMID 34619160)
- CVT 313 results in decreased cellular metabolic process, in Hep G2 Cells (PMID 34619160)
- CVT 313 results in decreased cellular metabolic process, in Hepatocytes, Cell Line, Tumor (PMID 34619160)
- CVT 313 inhibits the reaction [IGF1 protein results in increased elastic fiber assembly], in Fibroblasts, Cells, Cultured (PMID 21880723)
- CVT 313 promotes the reaction [[PDGFB protein binds to PDGFB protein] which results in decreased elastic fiber assembly], in Fibroblasts, Cells, Cultured (PMID 21880723)
- CVT 313 results in decreased elastic fiber assembly, in Fibroblasts, Cells, Cultured (PMID 21880723)
